Candidate Homo sapiens genes, from OCR of the figure and alias matching: FGFR3, CDKN2A, TERT, RB1
Candidate Mus musculus genes, from OCR of the figure and alias matching: Fgfr3, Cdkn2a, Tert, Rb1, T2

Caption: (A) The bladder cancer dual pathway involves the presence of papillary or non-papillary lesions. papillary lesions harbor mutations in FGFR3, TERT, PIP3, and deletion of CDKN2A on Chromosome 9. Papillary lesions typically present as NMIBC. Non-papillary lesions include mutation of TERT, PIP3, FGFR3, p53, Rb1, and deletion of CDKN2A on chromosome 9. Non-papillary lesions typically describe MIBC. (B) The bladder consists of four layers: the epithelium, submucosa, detrusor muscle, and parietal peritoneum. Staging for bladder cancer is depicted in this figure. Tumors are classified based on the TNM grading system where T describes the primary tumor in terms of its size and tissue penetration. N characterizes the involvement, or lack thereof, lymph nodes. M describes the presence of absence of metastasis. MIBC is characterized by being T2 and can present with or without nodal or metastatic involvement.
Paper: Applications of Exosomes in Diagnosing Muscle Invasive Bladder Cancer. Jillian Marie Walker, et al. Pharmaceutics. 2022 Oct;14(10):2027. PMC9607910, F1
Pathway figure: Applications of Exosomes in Diagnosing Muscle Invasive Bladder Cancer
